Spiclomazine hydrochloride (JAN)
KEGG drug D01487

## Properties
Formula: C22H24ClN3OS2. HCl
Exact mass: 481.0816
Mol weight: 482.49

## Efficacy
Antipsychotic

## Cross-references
CAS: 27007-85-8
PubChem: 7848550
LigandBox: D01487
